SEED subsystem: Tn552

Transposon Tn552 contains three genes involved in -lactamase production, the blaZ -lactamase gene and two linked genes controlling its expression, blaI and blaR. They constitute the right half of the transposon (the Tn552 bla gene module). The left half of Tn552 (the mobility module) comprises the genes tnpA (p480), which encodes a transposase; tnpB (p271), which encodes an ATP-binding protein; binL, which encodes a resolvase/integrase (recombinase); and a resolution site, resL. Tn552 is flanked by inverted terminal repeats of 116 bp (TIRL and TIRR). Tn552 generates 6 bp (rather than 5 bp) flanking direct repeats of target DNA. The presence of intact transposons and insertion sequence (IS) elements may lead to a variety of genetic rearrangements including deletions, inversions, and translocations. The naturally occurring staphylococcal plasmid, pI9789, contains a Tn552-derived resolution system ('resR-binR') that acts as a 'hotspot' for Tn552 transposition; insertion creates a segment of DNA flanked by inversely repeated resolution sites, one (resR) on pI9789 and the other (resL) on Tn552. Production of -lactamase is one of the mechanisms by which staphylococci become resistant to -lactam antibiotics.

Subsystem: Tn552

This subsystem's description is:



For more information, please check out the description and the additional notes tabs, below

Literature ReferencesCharacterization of the staphylococcal beta-lactamase transposon Tn552. Rowland SJ The EMBO journal 1989 Sep2555186
DiagramFunctional RolesSubsystem SpreadsheetDescriptionAdditional Notes 

Oops! We thought there was a diagram here, but we can't find it. Sorry

Group Alias
Abbrev.Functional RoleReactionsScenario ReactionsGOLiterature
SubsetsColoring
collapsed
expanded


  
tnpBtnpAbinblaIblaR1blaZ

variant code 1 = 1 or more complete Tn552 present
variant code -1 = no Tn552 pieces found
variant code 0 = work in progress

282459.1 Staphylococcus aureus subsp. aureus MSSA476 tnpA peg called short
--------------------------------------------

Rowland SJ, Dyke KG
Characterization of the staphylococcal beta-lactamase transposon Tn552.
EMBO J. 1989 Sep;8(9):2761-73
http://www.pubmedcentral.gov/pagerender.fcgi?artid=401285&pageindex=8

Literature:
Characterization of the staphylococcal beta-lactamase transposon Tn552. Rowland SJ The EMBO journal 1989 Sep, PMID 2555186